tert-Butylhydroperoxide
Schistosoma japonicum, Comparative Toxicogenomics Database, MeSH D020122

Interactions in context:
- PRDX1 protein results in decreased susceptibility to tert-Butylhydroperoxide (PMID 19041905)
